Model of RNA Pol II biogenesis

Organism: Plasmodium falciparum 3D7
Source: Malaria Parasite Metabolic Pathways (MPMP)

Category: Genetic Information Processing > Transcription- Biogenesis of RNA

Roles in the map and the genes that fill them:
- 1 (EC 2.7.7.6): PF3D7_0318200 (DNA-directed RNA polymerase II subunit RPB1)
- 10 (EC 2.7.7.6): PF3D7_0708100 (DNA-directed RNA polymerases I, II, and III subunit RPABC5, putative)
- 11 (EC 2.7.7.6): PF3D7_1304900 (DNA-directed RNA polymerase II subunit RPB11, putative)
- 12: PF3D7_1342700 (DNA-directed RNA polymerases I, II, and III subunit RPABC4, putative)
- 2 (EC 2.7.7.6): PF3D7_1134700 (DNA-directed RNA polymerase I subunit RPA2, putative)
- 3 (EC 2.7.7.6): PF3D7_0923000 (DNA-directed RNA polymerase II subunit RPB3)
- 4 (EC 2.7.7.6): PF3D7_0205500 (DNA-directed RNA polymerase II 16 kDa subunit, putative)
- 5 (EC 2.7.7.6): PF3D7_1364800 (DNA-directed RNA polymerases I, II, and III subunit RPABC1, putative)
- 6 (EC 2.7.7.6): PF3D7_0303300 (DNA-directed RNA polymerases I, II, and III subunit RPABC2, putative)
- 7 (EC 2.7.7.6): PF3D7_0208700 (shs2 domain-containing protein, putative)
- 8 (EC 2.7.7.6): PF3D7_1213700 (DNA-directed RNA polymerases I, II, and III subunit RPABC3, putative)
- 9 (EC 2.7.7.6): PF3D7_0110400 (DNA-directed RNA polymerase II subunit RPB9, putative)
- Crm1: PF3D7_1356600 (regulator of chromosome condensation, putative)
- GPN1: PF3D7_1201500 (XPA binding protein 1, putative)
- GPN2: PF3D7_0917700 (GPN-loop GTPase, putative)
- GPN3: PF3D7_0917700 (GPN-loop GTPase, putative)
- HSP90: PF3D7_1443900 (heat shock protein 90, putative)
- Imp a: PF3D7_0812400 (karyopherin alpha)
- Imp b: PF3D7_0524000 (karyopherin beta); PF3D7_0706000 (importin-7, putative); PF3D7_0815200 (importin beta, putative)
- Iwr1: PF3D7_0627700 (transportin)
- PRAP4: PF3D7_1349800 (GPN-loop GTPase, putative)
- R2TP (EC 3.6.4.12): PF3D7_0809700 (RuvB-like helicase 1); PF3D7_1106000 (RuvB-like helicase 2); PF3D7_1362200 (RuvB-like helicase 3)
- R2TP: PF3D7_1235000 (PIH1 domain-containing protein, putative); PF3D7_1434300 (Hsp70/Hsp90 organizing protein)
- RPAP2 (EC 3.1.3.16): PF3D7_1012700 (NLI interacting factor-like phosphatase, putative)
